# Pregnane
KEGG compound C01523
Also called: 5beta-Pregnane

Properties
  Formula: C21H36
  Exact mass: 288.2817
  Mol weight: 288.51

Cross-references
  CAS: 481-26-5
  PubChem: 4686
  ChEBI: 20674
  J-GLOBAL: J143.407A
